Compound: C-Toxiferine I
KEGG compound C09246
Also called: Toxiferine I

Properties
  Formula: C40H46N4O2
  Exact mass: 614.3621
  Mol weight: 614.82

Classification
  Phytochemical compounds > Alkaloids > Alkaloids derived from tryptophan and anthranilic acid > Indole alkaloids
  Natural toxins > Phytotoxins > Alkaloids > Indole alkaloids

Cross-references
  CAS: 6888-23-9
  PubChem: 11437
  ChEBI: 9644
  KNApSAcK: C00001776
  J-GLOBAL: J1.422.782B
